Reaction: NADH + H+ + Citronellal <-> NAD+ + Citronellol (SABIO-RK)

Arabidopsis thaliana: With NAD(+) or NADP(+) as acceptor (EC 1.1.1), TRI (Q9ZW16). Source: Substrate flexibility and reaction specificity of tropinone reductase-like short-chain dehydrogenases (PMID 24583623).
  - NADH + H+ + Citronellal => NAD+ + Citronellol; recombinant; pH 5, 30 °C; concentration(Citronellal) 1e-05 to 0.005 M, kcat/Km(Citronellal) 1200 M^-1 s^-1, Km(Citronellal) 0.0001087 ± 1.15e-05 M, concentration(NADH) 0.0002 M, kcat 0.13 ± 0.004 s^-1